MNXR136529: rbs_528

Reaction: PtsG-EIIBC (MNXM12808) + PtsG-EIIA-phosphate (MNXM6411) = PtsG-EIIBC-phosphate (MNXM12809) + PtsG-EIIA (MNXM6410)
Not balanced or not checked.
Compounds:
- PtsG-EIIBC (MNXM12808; seedM:cpd16176)
- PtsG-EIIA-phosphate (MNXM6411; seedM:cpd16206)
- PtsG-EIIBC-phosphate (MNXM12809; seedM:cpd16175)
- PtsG-EIIA (MNXM6410; seedM:cpd16205)

The same reaction in each source database:
- ModelSEED rxn11170 (rbs_528): PtsG-EIIBC + PtsG-EIIA-phosphate = PtsG-EIIBC-phosphate + PtsG-EIIA
